Lpar5
Organism: Mus musculus
Protein name: Lysophosphatidic acid receptor 5

Ligands in cell-cell communication lists:
- Agt (Angiotensinogen): listed by NicheNet v1; predicted
- Apln (Apelin): listed by NicheNet v1; predicted
- Avp (Vasopressin-neurophysin 2-copeptin): listed by NicheNet v1; predicted
- Cck (Cholecystokinin): listed by NicheNet v1; predicted
- Ccl19 (C-C motif chemokine 19): listed by NicheNet v1; predicted
- Ccl20 (C-C motif chemokine 20): listed by NicheNet v1; predicted
- Ccl21a (C-C motif chemokine 21a): listed by NicheNet v1; predicted
- Ccl25 (C-C motif chemokine 25): listed by NicheNet v1; predicted
- Ccl28 (C-C motif chemokine 28): listed by NicheNet v1; predicted
- Ccl5 (C-C motif chemokine 5): listed by NicheNet v1; predicted
- Cort (Cortistatin): listed by NicheNet v1; predicted
- Cxcl1 (Growth-regulated alpha protein): listed by NicheNet v1; predicted
- Cxcl10 (C-X-C motif chemokine 10): listed by NicheNet v1; predicted
- Cxcl11 (C-X-C motif chemokine 11): listed by NicheNet v1; predicted
- Cxcl12 (Stromal cell-derived factor 1): listed by NicheNet v1; predicted
- Cxcl13 (C-X-C motif chemokine 13): listed by NicheNet v1; predicted
- Cxcl16 (C-X-C motif chemokine 16): listed by NicheNet v1; predicted
- Cxcl2 (C-X-C motif chemokine 2): listed by NicheNet v1; predicted
- Cxcl5 (C-X-C motif chemokine 5): listed by NicheNet v1; predicted
- Cxcl9 (C-X-C motif chemokine 9): listed by NicheNet v1; predicted
- Edn1 (Endothelin-1): listed by NicheNet v1; predicted
- Edn2 (Endothelin-2): listed by NicheNet v1; predicted
- Edn3 (Endothelin-3): listed by NicheNet v1; predicted
- F2 (Prothrombin): listed by NicheNet v1; predicted
- Gal (Galanin peptides): listed by NicheNet v1; predicted
- Gast (Gastrin): listed by NicheNet v1; predicted
- Gcg (Pro-glucagon): listed by NicheNet v1; predicted
- Ghrl (Appetite-regulating hormone): listed by NicheNet v1; predicted
- Gm13306: listed by NicheNet v1; predicted
- Gnrh1 (Progonadoliberin-1): listed by NicheNet v1; predicted
- Grp (Gastrin-releasing peptide): listed by NicheNet v1; predicted
- Hc: listed by NicheNet v1; predicted
- Hcrt (Hypocretin neuropeptide precursor): listed by NicheNet v1; predicted
- Insl5 (Insulin-like peptide INSL5): listed by NicheNet v1; predicted
- Nmb (Neuromedin-B): listed by NicheNet v1; predicted
- Npff (Pro-FMRFamide-related neuropeptide FF): listed by NicheNet v1; predicted
- Npy (Pro-neuropeptide Y): listed by NicheNet v1; predicted
- Nts (Neurotensin/neuromedin N): listed by NicheNet v1; predicted
- Oxt (Oxytocin-neurophysin 1): listed by NicheNet v1; predicted
- Pdyn (Proenkephalin-B): listed by NicheNet v1; predicted
- Penk (Proenkephalin-A): listed by NicheNet v1; predicted
- Pf4 (Platelet factor 4): listed by NicheNet v1; predicted
- Pmch (Pro-MCH): listed by NicheNet v1; predicted
- Pnoc (Prepronociceptin): listed by NicheNet v1; predicted
- Pomc (Pro-opiomelanocortin): listed by NicheNet v1; predicted
- Ppbp: listed by NicheNet v1; predicted
- Ppy (Pancreatic polypeptide prohormone): listed by NicheNet v1; predicted
- Prok1 (Prokineticin-1): listed by NicheNet v1; predicted
- Pyy (Peptide YY): listed by NicheNet v1; predicted
- Qrfp (Orexigenic neuropeptide QRFP): listed by NicheNet v1; predicted
- Rln3 (Relaxin-3): listed by NicheNet v1; predicted
- Saa1 (Serum amyloid A-1 protein): listed by NicheNet v1; predicted
- Sst (Somatostatin): listed by NicheNet v1; predicted
- Trh (Pro-thyrotropin-releasing hormone): listed by NicheNet v1; predicted
- Uts2 (Urotensin-2): listed by NicheNet v1; predicted
- Uts2b (Urotensin-2B): listed by NicheNet v1; predicted
- Xcl1 (Lymphotactin): listed by NicheNet v1; predicted